# SLC24A3
Organism: Homo sapiens
Identifier: Q9HC58
Protein name: Sodium/potassium/calcium exchanger 3

Regulation collected from pathway and interaction resources:
1. AR (Androgen receptor) regulates transcription of SLC24A3 [HTRIdb; PMID 20610535]
2. GATA3 (Trans-acting T-cell-specific transcription factor GATA-3) induces transcription of SLC24A3 [DoRothEA-A, HTRI, HTRIdb, PAZAR, DoRothEA confidence A; PMID 19559773]

Intercellular roles and location: cell surface, plasma membrane, receptor, transmembrane, transporter